RhoGEFs (Rho Guanine nucleotide exchange factors)
Signalling relations curated in SPIKE. Organism: Homo sapiens.
Guanine nucleotide exchange factors (GEFs) activate monomeric GTPases by stimulating the release of guanosine diphosphate (GDP) to allow binding of guanosine triphosphate (GTP).

- Family with members: DOCK6, DOCK5, DOCK7, DOCK9, TIAM1, DOCK1, DOCK2, ARHGEF11, DOCK10, ARHGEFs, ARHGEF12, DOCK3, DOCK11, TIAM2, DOCK8, DOCK4
- Downstream: RhoGEFs activates (+) Rho GTPases [Aittaleb 2010, PMID 19880753] [Lambert 2002, PMID 12134164]